# Fau, Finkel-Biskis-Reilly murine sarcoma virus (FBR-MuSV) ubiquitously expressed (Rattus norvegicus)

Lipid-related gene in the LIPID MAPS Proteome Database (LMP012633). Gene ID 29752. UniProt Q5BJN7.

Alternate names: 40S ribosomal protein S30; ribosomal protein S30; ubiquitin-like protein FUBI; Finkel-Biskis-Reilly murine sarcoma virusubiquitously expressed; Finkel-Biskis-Reilly murine sarcoma virus (FBR-MuSV) ubiquitously expressed (fox derived) protein;
Map Location: 1q43
Summary: hybrid protein; encodes a ubiquitin-like protein and ribosomal S30 protein [RGD, Feb 2006]
KEGG pathways: Ribosome; Ribosome, eukaryotes
Reactome pathways: Activation of the mRNA upon binding of the cap-binding complex and eIFs, and subsequent binding to 43S; Cap-dependent Translation Initiation; Eukaryotic Translation Elongation; Eukaryotic Translation Initiation; Eukaryotic Translation Termination; Formation of a pool of free 40S subunits; Formation of the ternary complex, and subsequently, the 43S complex; GTP hydrolysis and joining of the 60S ribosomal subunit; Gene Expression; L13a-mediated translational silencing of Ceruloplasmin expression; Metabolism of proteins; Nonsense Mediated Decay (NMD) enhanced by the Exon Junction Complex (EJC); Nonsense Mediated Decay (NMD) independent of the Exon Junction Complex (EJC); Nonsense-Mediated Decay (NMD); Peptide chain elongation; Ribosomal scanning and start codon recognition; SRP-dependent cotranslational protein targeting to membrane; Translation; Translation initiation complex formation
GO function: structural constituent of ribosome (IEA)
GO process: translation (IEA)
GO component: ribosome (IEA)